8-oxo-7,8-dihydro-2'-dGTP (cpd26323) in ModelSEED biochemistry

formula C10H11N5O14P3, charge -5, mass 523.0; SMILES Nc1nc2c([n-]c(=O)n2[C@H]2C[C@H](O)[C@@H](COP(=O)([O-])OP(=O)([O-])OP(=O)([O-])[O-])O2)c(=O)[nH]1; InChIKey FCFXDIAPAZDDGH-VPENINKCSA-I

Synonyms: 8-oxo-7,8-dihydro-2'-deoxyguanosine 5'-triphosphate; 8-oxo-dGTP

MetaCyc CPD0-1905

Formed in:
- dGTP + Hydrogen oxide <=> 2 H+ + 8-oxo-7,8-dihydro-2'-dGTP (rxn21791)
- dGTP + 2 Hydrogen oxide => H2O + H+ + 8-oxo-7,8-dihydro-2'-dGTP (rxn40973)
Consumed in:
- H2O + 8-oxo-7,8-dihydro-2'-dGTP => PPi + 8-Oxo-dGMP (rxn21779, EC 3.6.1.55)
- 2 H2O + 8-oxo-7,8-dihydro-2'-dGTP => 2 Phosphate + H+ + 8-Oxo-dGMP (rxn46196)